MNXR144023: RXN-4725.c

Reaction: UDP + H(+) + dihydrozeatin-9-N-glucoside = UDP-alpha-D-glucose + Dihydrozeatin
Mass and charge balanced.
Compounds:
- UDP (MNXM1102128; chebi:58223), C9H11N2O12P2, charge -3, SMILES O=C1C=CN([C@@H]2O[C@H](COP(=O)([O-])OP(=O)([O-])[O-])[C@@H](O)[C@H]2O)C(=O)N1
- H(+) (MNXM1; mnx:PROTON), H, charge 1, SMILES [H+]
- dihydrozeatin-9-N-glucoside (MNXM726845; metacycM:CPD-4616), C16H25N5O6, charge 0, SMILES C[C@H](CO)CCNC1=NC=NC2=C1N=CN2[C@H]1O[C@H](CO)[C@@H](O)[C@H](O)[C@H]1O
- UDP-alpha-D-glucose (MNXM1364019; chebi:58885), C15H22N2O17P2, charge -2, SMILES O=C1C=CN([C@@H]2O[C@H](COP(=O)([O-])OP(=O)([O-])O[C@H]3O[C@H](CO)[C@@H](O)[C@H](O)[C@H]3O)[C@@H](O)[C@H]2O)C(=O)N1
- Dihydrozeatin (MNXM1371433; keggC:C02029), C10H15N5O, charge 0, SMILES C[C@H](CO)CCNC1=C2N=CNC2=NC=N1
EC numbers: 2.4.1; 2.4.1.-

The same reaction in each source database:
- MetaCyc RXN-4725: UDP-alpha-D-glucose + dihydrozeatin => H+ + dihydrozeatin-9-N-glucoside + UDP
- ModelSEED rxn23983 (RXN-4725.c): Dihydrozeatin + UDP-GLUCOSE = UDP + dihydrozeatin-9-N-glucoside
- ModelSEED rxn23984 (RXN-4725.c.metaexp.CPD-12575): UDP-glucose + Dihydrozeatin = UDP + dihydrozeatin-9-N-glucoside
